Complex: Translocon complex
Organism: Saccharomyces cerevisiae S288C
Complex Portal accession: CPX-3055
Also called: Post-translational translocon complex; Post-translocon
Assembly: Heteroheptamer

Post-translationally translocates nascent proteins into the endoplasmic reticulum. The complex is composed of the SEC61 translocon complex protein-conducting channel (CPX-1833) and the tetrameric SEC62-63 complex (CPX-3056). The SEC62-63 complex plays a crucial role in targeting of the signal recognition particle-independent protein substrate to the protein-conducting channel and also in the assembly of the post-translocon complex.

Properties: M.W.= 287 kDa. Structural studies suggest that SEC63 tightly associates with SEC61 through interactions in cytosolic, transmembrane. SEC61 forms an hourglass-shaped pore with a constriction in the middle of the membrane, a plug domain in the luminal or extracellular cavity, and a lateral gate, which opens to the surrounding lipid phase. The binding of the SEC62–SEC63 complex to the SEC61 channel causes wide opening of the lateral gate. Furthermore, SEC63 optimally positions binding sites for cytosolic and luminal chaperones in the complex to enable efficient polypeptide translocation.

Gene Ontology: rough endoplasmic reticulum membrane (GO:0030867); translocon complex (GO:0071256); posttranslational protein targeting to membrane, translocation (GO:0031204)

Components:
SEC63 (Protein translocation protein SEC63, UniProt P14906), 1 copy
SEC62 (Translocation protein SEC62, UniProt P21825), 1 copy
SEC61 (Protein transport protein SEC61, UniProt P32915), 1 copy
SEC66 (Translocation protein SEC66, UniProt P33754), 1 copy
SSS1 (Protein transport protein SSS1, UniProt P35179), 1 copy
SEC72 (Translocation protein SEC72, UniProt P39742), 1 copy
SBH1 (Protein transport protein SBH1, UniProt P52870), 1 copy

PDB structures: 6n3q, 6nd1
EMDB maps: EMD-0336, EMD-0440
Evidence: physical interaction evidence used in manual assertion (ECO:0000353); intact:EBI-9352347
References: PMID 30545845